Equation: a very-long-chain (3R)-3-hydroxyacyl-CoA + NADP(+) = a very-long-chain 3-oxoacyl-CoA + NADPH + H(+)
Left side:
- a very-long-chain (3R)-3-hydroxyacyl-CoA [very long-chain (R)-3-hydroxyacyl-CoA(4−)]: CHEBI:85440; formula C24H35N7O18P3SR, charge -4; SMILES *[C@@H](O)CC(=O)SCCNC(=O)CCNC(=O)[C@H](O)C(C)(C)COP(=O)([O-])OP(=O)([O-])OC[C@H]1O[C@@H](n2cnc3c(N)ncnc32)[C@H](O)[C@@H]1OP(=O)([O-])[O-]
- NADP(+) [NADP(3−)]: CHEBI:58349; formula C21H25N7O17P3, charge -3; SMILES NC(=O)c1ccc[n+]([C@@H]2O[C@H](COP(=O)([O-])OP(=O)([O-])OC[C@H]3O[C@@H](n4cnc5c(N)ncnc54)[C@H](OP(=O)([O-])[O-])[C@@H]3O)[C@@H](O)[C@H]2O)c1
Right side:
- a very-long-chain 3-oxoacyl-CoA [very long-chain 3-oxoacyl-CoA(4−)]: CHEBI:90725; formula C24H33N7O18P3SR, charge -4; SMILES *C(=O)CC(=O)SCCNC(=O)CCNC(=O)[C@H](O)C(C)(C)COP(=O)([O-])OP(=O)([O-])OC[C@H]1O[C@@H](n2cnc3c(N)ncnc32)[C@H](O)[C@@H]1OP(=O)([O-])[O-]
- NADPH [NADPH(4−)]: CHEBI:57783; formula C21H26N7O17P3, charge -4; SMILES NC(=O)C1=CN([C@@H]2O[C@H](COP(=O)([O-])OP(=O)([O-])OC[C@H]3O[C@@H](n4cnc5c(N)ncnc54)[C@H](OP(=O)([O-])[O-])[C@@H]3O)[C@@H](O)[C@H]2O)C=CC1
- H(+) [hydron]: CHEBI:15378; formula H, charge 1; SMILES [H+]
Reaction SMILES (left to right): *[C@@H](O)CC(=O)SCCNC(=O)CCNC(=O)[C@H](O)C(C)(C)COP(=O)([O-])OP(=O)([O-])OC[C@H]1O[C@@H](N2C=NC3=C2N=CN=C3N)[C@H](O)[C@@H]1OP(=O)([O-])[O-].NC(=O)C1=CC=C[N+]([C@@H]2O[C@H](COP(=O)([O-])OP(=O)([O-])OC[C@H]3O[C@@H](N4C=NC5=C4N=CN=C5N)[C@H](OP(=O)([O-])[O-])[C@@H]3O)[C@@H](O)[C@H]2O)=C1>>*C(=O)CC(=O)SCCNC(=O)CCNC(=O)[C@H](O)C(C)(C)COP(=O)([O-])OP(=O)([O-])OC[C@H]1O[C@@H](N2C=NC3=C2N=CN=C3N)[C@H](O)[C@@H]1OP(=O)([O-])[O-].NC(=O)C1=CN([C@@H]2O[C@H](COP(=O)([O-])OP(=O)([O-])OC[C@H]3O[C@@H](N4C=NC5=C4N=CN=C5N)[C@H](OP(=O)([O-])[O-])[C@@H]3O)[C@@H](O)[C@H]2O)C=CC1.[H+]
Status: approved, chemically balanced.
Specific form of: a (3R)-3-hydroxyacyl-CoA + NADP(+) = a 3-oxoacyl-CoA + NADPH + H(+) (RHEA:22256)
General form of 28 reaction(s):
- 3-oxotetracosanoyl-CoA + NADPH + H(+) = (3R)-hydroxytetracosanoyl-CoA + NADP(+) (RHEA:39195)
- 3-oxohexacosanoyl-CoA + NADPH + H(+) = (3R)-hydroxyhexacosanoyl-CoA + NADP(+) (RHEA:39207)
- 3-oxooctacosanyol-CoA + NADPH + H(+) = (3R)-hydroxyoctacosanoyl-CoA + NADP(+) (RHEA:39219)
- 3-oxo-triacontanoyl-CoA + NADPH + H(+) = (3R)-hydroxytriacontanoyl-CoA + NADP(+) (RHEA:39231)
- 3-oxo-(15Z)-tetracosenoyl-CoA + NADPH + H(+) = (3R)-hydroxy-(15Z)-tetracosenoyl-CoA + NADP(+) (RHEA:39267)
- 3-oxo-(11Z,14Z,17Z,20Z)-hexacosatetraenoyl-CoA + NADPH + H(+) = (3R)-hydroxy-(11Z,14Z,17Z,20Z)-hexacosatetraenoyl-CoA + NADP(+) (RHEA:39335)
- (9Z,12Z,15Z,18Z)-3-oxotetracosatetraenoyl-CoA + NADPH + H(+) = (3R)-hydroxy-(9Z,12Z,15Z,18Z)-tetracosatetraenoyl-CoA + NADP(+) (RHEA:39339)
- (13Z,16Z,19Z,22Z)-3-oxooctacosatetraenoyl-CoA + NADPH + H(+) = (3R)-hydroxy-(13Z,16Z,19Z,22Z)-octacosatetraenoyl-CoA + NADP(+) (RHEA:39359)
- 3-oxo-(15Z,18Z,21Z,24Z)-triacontatetraenoyl-CoA + NADPH + H(+) = (3R)-hydroxy-(15Z,18Z,21Z,24Z)-triacontatetraenoyl-CoA + NADP(+) (RHEA:39371)
- 3-oxo-(17Z,20Z,23Z,26Z)-dotriacontatetraenoyl-CoA + NADPH + H(+) = (3R)-hydroxy-(17Z,20Z,23Z,26Z)-dotriacontatetraenoyl-CoA + NADP(+) (RHEA:39383)
- 3-oxo-(19Z,22Z,25Z,28Z)-tetratriacontatetraenoyl-CoA + NADPH + H(+) = (3R)-hydroxy-(19Z,22Z,25Z,28Z)-tetratriacontatetraenoyl-CoA + NADP(+) (RHEA:39395)
- 3-oxo-(21Z,24Z,27Z,30Z)-hexatriacontatetraenoyl-CoA + NADPH + H(+) = (3R)-hydroxy-(21Z,24Z,27Z,30Z)-hexatriacontatetraenoyl-CoA + NADP(+) (RHEA:39407)
- 3-oxo-(23Z,26Z,29Z,32Z)-octatriacontatetraenoyl-CoA + NADPH + H(+) = (3R)-hydroxy-(23Z,26Z,29Z,32Z)-octatriacontatetraenoyl-CoA + NADP(+) (RHEA:39419)
- (9Z,12Z,15Z,18Z,21Z)-3-oxotetracosapentaenoyl-CoA + NADPH + H(+) = (3R)-hydroxy-(9Z,12Z,15Z,18Z,21Z)-tetracosapentaenoyl-CoA + NADP(+) (RHEA:39471)
- 3-oxo-(11Z,14Z,17Z,20Z,23Z)-hexacosapentaenoyl-CoA + NADPH + H(+) = (3R)-hydroxy-(11Z,14Z,17Z,20Z,23Z)-hexacosapentaenoyl-CoA + NADP(+) (RHEA:39483)
- 3-oxo-(13Z,16Z,19Z,22Z,25Z)-octacosapentaenoyl-CoA + NADPH + H(+) = (3R)-hydroxy-(13Z,16Z,19Z,22Z,25Z)-octacosapentaenoyl-CoA + NADP(+) (RHEA:39495)
- 3-oxo-(15Z,18Z,21Z,24Z,27Z)-triacontapentaenoyl-CoA + NADPH + H(+) = (3R)-hydroxy-(15Z,18Z,21Z,24Z,27Z)-triacontapentaenoyl-CoA + NADP(+) (RHEA:39507)
- 3-oxo-(17Z,20Z,23Z,26Z,29Z)-dotriacontapentaenoyl-CoA + NADPH + H(+) = (3R)-hydroxy-(17Z,20Z,23Z,26Z,29Z)-dotriacontapentaenoyl-CoA + NADP(+) (RHEA:39519)
- 3-oxo-(19Z,22Z,25Z,28Z,31Z)-tetratriacontapentaenoyl-CoA + NADPH + H(+) = (3R)-hydroxy-(19Z,22Z,25Z,28Z,31Z)-tetratriacontapentaenoyl-CoA + NADP(+) (RHEA:39531)
- 3-oxo-(21Z,24Z,27Z,30Z,33Z)-hexatriacontapentaenoyl-CoA + NADPH + H(+) = (3R)-hydroxy-(21Z,24Z,27Z,30Z,33Z)-hexatriacontapentaenoyl-CoA + NADP(+) (RHEA:39543)
- 3-oxo-(23Z,26Z,29Z,32Z,35Z)-octatriacontapentaenoyl-CoA + NADPH + H(+) = (3R)-hydroxy-(23Z,26Z,29Z,32Z,35Z)-octatriacontapentaenoyl-CoA + NADP(+) (RHEA:39555)
- 3-oxo-(8Z,11Z,14Z,17Z,20Z,23Z)-hexacosahexaenoyl-CoA + NADPH + H(+) = (3R)-hydroxy-(8Z,11Z,14Z,17Z,20Z,23Z)-hexacosahexaenoyl-CoA + NADP(+) (RHEA:39575)
- 3-oxo-(10Z,13Z,16Z,19Z,22Z,25Z)-octacosahexaenoyl-CoA + NADPH + H(+) = (3R)-hydroxy-(10Z,13Z,16Z,19Z,22Z,25Z)-octacosahexaenoyl-CoA + NADP(+) (RHEA:39587)
- 3-oxo-(12Z,15Z,18Z,21Z,24Z,27Z)-triacontahexaenoyl-CoA + NADPH + H(+) = (3R)-hydroxy-(12Z,15Z,18Z,21Z,24Z,27Z)-triacontahexaenoyl-CoA + NADP(+) (RHEA:39599)
- 3-oxo-(14Z,17Z,20Z,23Z,26Z,29Z)-dotriacontahexaenoyl-CoA + NADPH + H(+) = (3R)-hydroxy-(14Z,17Z,20Z,23Z,26Z,29Z)-dotriacontahexaenoyl-CoA + NADP(+) (RHEA:39611)
- 3-oxo-(16Z,19Z,22Z,25Z,28Z,31Z)-tetratriacontahexaenoyl-CoA + NADPH + H(+) = (3R)-hydroxy-(16Z,19Z,22Z,25Z,28Z,31Z)-tetratriacontahexaenoyl-CoA + NADP(+) (RHEA:39623)
- 3-oxo-(18Z,21Z,24Z,27Z,30Z,33Z)-hexatriacontahexaenoyl-CoA + NADPH + H(+) = (3R)-hydroxy-(18Z,21Z,24Z,27Z,30Z,33Z)-hexatriacontahexaenoyl-CoA + NADP(+) (RHEA:39635)
- 3-oxo-(17Z)-hexacosenoyl-CoA + NADPH + H(+) = (3R)-hydroxy-(17Z)-hexacosenoyl-CoA + NADP(+) (RHEA:85831)

Enzymes curated in Swiss-Prot (52 proteins, 50 organisms):
- Arabidopsis thaliana (Mouse-ear cress): KCR1 (Q8L9C4; experimental; PMID:19439572)
- Homo sapiens (Human): HSD17B12 (Q53GQ0; experimental; PMID:12482854)
- Saccharomyces cerevisiae (strain ATCC 204508 / S288c) (Baker's yeast): IFA38 (P38286; experimental; PMID:12087109)
- Anas platyrhynchos (Mallard) (Anas boschas): HSD17B12 (O57314; by similarity)
- Aspergillus clavatus (strain ATCC 1007 / CBS 513.65 / DSM 816 / NCTC 3887 / NRRL 1 / QM 1276 / 107): ACLA_070510 (A1C6J8; by sequence model)
- Aspergillus fischeri (strain ATCC 1020 / DSM 3700 / CBS 544.65 / FGSC A1164 / JCM 1740 / NRRL 181 / WB 181) (Neosartorya fischeri): NFIA_086780 (A1DH66; by sequence model)
- Aspergillus fumigatus (strain ATCC MYA-4609 / CBS 101355 / FGSC A1100 / Af293) (Neosartorya fumigata): AFUA_2G11540 (Q4X117; by sequence model)
- Aspergillus fumigatus (strain CBS 144.89 / FGSC A1163 / CEA10) (Neosartorya fumigata): AFUB_027290 (B0XSI3; by sequence model)
- Aspergillus nidulans (strain FGSC A4 / ATCC 38163 / CBS 112.46 / NRRL 194 / M139) (Emericella nidulans): AN5861 (Q5B0R9; by sequence model)
- Aspergillus niger (strain ATCC MYA-4892 / CBS 513.88 / FGSC A1513): An02g03570 (A2QCH3; by sequence model)
- Aspergillus oryzae (strain ATCC 42149 / RIB 40) (Yellow koji mold): AO090026000492 (Q2UET3; by sequence model)
- Aspergillus terreus (strain NIH 2624 / FGSC A1156): ATEG_01423 (Q0CY11; by sequence model)
- Bos taurus (Bovine): HSD17B12 (Q5E9H7; by similarity)
- Botrytis cinerea (strain B05.10) (Noble rot fungus) (Botryotinia fuckeliana): BC1G_11561 (A6SG70; by sequence model)
- Caenorhabditis briggsae: let-767 (Q60V51)
- Caenorhabditis elegans: let-767 (Q09517; physiological direction right-to-left; curator inference; PMID:18390550, PMID:21926990)
- Candida albicans (strain SC5314 / ATCC MYA-2876) (Yeast): CAALFM_CR06070WA (Q59V93; by sequence model)
- Candida glabrata (strain ATCC 2001 / BCRC 20586 / JCM 3761 / NBRC 0622 / NRRL Y-65 / CBS 138) (Yeast) (Nakaseomyces glabratus): CAGL0H07513g (Q6FRM0; by sequence model)
- Chaetomium globosum (strain ATCC 6205 / CBS 148.51 / DSM 1962 / NBRC 6347 / NRRL 1970) (Soil fungus): CHGG_04239 (Q2H1V7; by sequence model)
- Coccidioides immitis (strain RS) (Valley fever fungus): CIMG_08188 (Q1DNC5; by sequence model)
- Coprinopsis cinerea (strain Okayama-7 / 130 / ATCC MYA-4618 / FGSC 9003) (Inky cap fungus) (Hormographiella aspergillata): CC1G_02019 (A8N6B4; by sequence model)
- Cryptococcus deneoformans (strain B-3501A) (Cryptococcus neoformans var. neoformans serotype D): CNBH0660 (P0CR35; by sequence model)
- Cryptococcus deneoformans (strain JEC21 / ATCC MYA-565) (Cryptococcus neoformans var. neoformans serotype D): CNI00690 (P0CR34; by sequence model)
- Danio rerio (Zebrafish) (Brachydanio rerio): hsd17b12a (Q6P3L6; by similarity); hsd17b12b (Q6QA33; by similarity)
- Debaryomyces hansenii (strain ATCC 36239 / CBS 767 / BCRC 21394 / JCM 1990 / NBRC 0083 / IGC 2968) (Yeast) (Torulaspora hansenii): DEHA2G10780g (Q6BIG0; by sequence model)
- Eremothecium gossypii (strain ATCC 10895 / CBS 109.51 / FGSC 9923 / NRRL Y-1056) (Yeast) (Ashbya gossypii): ADR059C (Q75A60; by sequence model)
- Histoplasma mississippiense (Darling's disease fungus): HCAG_07127 (A6RBW9; by sequence model)
- Kluyveromyces lactis (strain ATCC 8585 / CBS 2359 / DSM 70799 / NBRC 1267 / NRRL Y-1140 / WM37) (Yeast) (Candida sphaerica): KLLA0B09812g (Q6CVS4; by sequence model)
- Laccaria bicolor (strain S238N-H82 / ATCC MYA-4686) (Bicoloured deceiver) (Laccaria laccata var. bicolor): LACBIDRAFT_192627 (B0D8R3; by sequence model)
- Lodderomyces elongisporus (strain ATCC 11503 / CBS 2605 / JCM 1781 / NBRC 1676 / NRRL YB-4239) (Yeast) (Saccharomyces elongisporus): LELG_03198 (A5E0R1; by sequence model)
- Macaca fascicularis (Crab-eating macaque) (Cynomolgus monkey): HSD17B12 (Q4R5G7; by similarity)
- Malassezia globosa (strain ATCC MYA-4612 / CBS 7966) (Dandruff-associated fungus): MGL_1839 (A8Q1U2; by sequence model)
- Meyerozyma guilliermondii (strain ATCC 6260 / CBS 566 / DSM 6381 / JCM 1539 / NBRC 10279 / NRRL Y-324) (Yeast) (Candida guilliermondii): PGUG_04787 (A5DND6; by sequence model)
- Mus musculus (Mouse): Hsd17b12 (O70503; by similarity)
- Mycosarcoma maydis (Corn smut fungus) (Ustilago maydis): UMAG_04441 (Q4P622; by sequence model)
- Neurospora crassa (strain ATCC 24698 / 74-OR23-1A / CBS 708.71 / DSM 1257 / FGSC 987): NCU11297 (Q7RYE5; by sequence model)
- Parastagonospora nodorum (strain SN15 / ATCC MYA-4574 / FGSC 10173) (Glume blotch fungus) (Phaeosphaeria nodorum): SNOG_13627 (Q0U3N7; by sequence model)
- Podospora anserina (strain S / ATCC MYA-4624 / DSM 980 / FGSC 10383) (Pleurage anserina): Pa_6_6580 (B2B3L4; by sequence model)
- Pyrenophora tritici-repentis (strain Pt-1C-BFP) (Wheat tan spot fungus) (Drechslera tritici-repentis): PTRG_11203 (B2WMJ3; by sequence model)
- Pyricularia oryzae (strain 70-15 / ATCC MYA-4617 / FGSC 8958) (Rice blast fungus) (Magnaporthe oryzae): MGG_05096 (A4QTE3; by sequence model)
- Rattus norvegicus (Rat): Hsd17b12 (Q6P7R8; by similarity)
- Saccharomyces cerevisiae (strain RM11-1a) (Baker's yeast): SCRG_02811 (B3LN00; by sequence model)
- Saccharomyces cerevisiae (strain YJM789) (Baker's yeast): SCY_0371 (A6ZLA1; by sequence model)
- Scheffersomyces stipitis (strain ATCC 58785 / CBS 6054 / NBRC 10063 / NRRL Y-11545) (Yeast) (Pichia stipitis): PICST_79198 (A3LXZ3; by sequence model)
- Schizosaccharomyces pombe (strain 972 / ATCC 24843) (Fission yeast): SPAC4G9.15 (Q10245; by sequence model)
- Sclerotinia sclerotiorum (strain ATCC 18683 / 1980 / Ss-1) (White mold) (Whetzelinia sclerotiorum): SS1G_14012 (A7F8T1; by sequence model)
- Vanderwaltozyma polyspora (strain ATCC 22028 / DSM 70294 / BCRC 21397 / CBS 2163 / NBRC 10782 / NRRL Y-8283 / UCD 57-17) (Kluyveromyces polysporus): Kpol_513p6 (A7TMJ2; by sequence model)
- Xenopus laevis (African clawed frog): hsd17b12-a (Q5XG41; by similarity); hsd17b12-b (Q8AVY8; by similarity)
- Xenopus tropicalis (Western clawed frog) (Silurana tropicalis): hsd17b12 (Q28IU1; by similarity)
- Yarrowia lipolytica (strain CLIB 122 / E 150) (Yeast) (Candida lipolytica): YALI0A06787g (Q6CHP1; by sequence model)

Literature: PMID:12482854, PMID:12087109, PMID:18390550, PMID:11792704, PMID:19439572

Enzyme classification: EC 1.1.1.330, very-long-chain 3-oxoacyl-CoA reductase
Gene Ontology function: GO:0141040 very-long-chain 3-oxoacyl-CoA reductase activity
Cross-references: MetaCyc RXN-7698; KEGG R10826
Rhea entry RHEA:48680.
